# DOF6 regulon

Organism: Arabidopsis thaliana
Source: AGRIS AtRegNet

Targets (1):
- PHB (AT2G34710), Homeobox-leucine zipper family protein / lipid-binding START domain-containing protein: direct, Taylor-Teeples et al. 2014, PMID 25533953

Regulator gene: AT3G45610, Dof-type zinc finger DNA-binding family protein
